# ArgR regulon

Organism: Deinococcus geothermalis DSM 11300
Source: RegPrecise 3
Regulator type: Transcription factor
Regulation mode: repressor (activator)
Size: 9 genes in 2 operons
Method: comparative genomics reconstruction; positions are relative to the first gene's start codon

Regulated operons:
- carB. Site: TGCATAACCTTGCA at -64 (score 4.6). Genes: carB (Dgeo_2070): Carbamoyl-phosphate synthase large chain (EC 6.3.5.5).
- argG-COG3153-argH-PF01230-argA-argA-argA-carA. Sites: TGCATAGCTATACG at -163 (score 5); CGTATAACGATACA at -142 (score 4). Genes: argG (Dgeo_2067): Argininosuccinate synthase (EC 6.3.4.5); COG3153 (Dgeo_2066): Putative N-acetyltransferase; argH (Dgeo_2065): Argininosuccinate lyase (EC 4.3.2.1); PF01230 (Dgeo_2064): Histidine triad (HIT) protein; argA (Dgeo_2063): N-acetylglutamate synthase (EC 2.3.1.1); argA (Dgeo_2062): N-acetylglutamate synthase (EC 2.3.1.1); argA (Dgeo_2061): N-acetylglutamate synthase (EC 2.3.1.1); carA (Dgeo_2060): putative Carbamoyl-phosphate synthase small chain,(Carbamoyl- phosphate synthetase glutamine chain).

Biological process: Arginine biosynthesis
Effector: Arginine
Regulator family: ArgR
Regulator locus tag: Dgeo_2316
Regulog: ArgR - Deinococcus-Thermus
